A mathematical model

Compartments: cyt (size 2); nuc (size 1)

Species
- TGFb_R1_surface [cyt]: initial 43.0322
- TGFb_R2_surface [cyt]: initial 12.2484
- TGFb_R1_endo [cyt]: initial 26.7136
- TGFb_R2_endo [cyt]: initial 42.1012
- TGFb [cyt]: initial 100
- TGFb_In [cyt]: initial 0
- Active_R2 [cyt]: initial 0
- Active_Rec [cyt]: initial 0
- Active_Rec_endo [cyt]: initial 0
- Inactive_Rec [cyt]: initial 0
- pS2_c [cyt]: initial 0
- S2_c [cyt]: initial 349.01
- S4_c [cyt]: initial 270.375
- pS2_pS2_S4_c [cyt]: initial 0
- pS2_pS2_pS2_c [cyt]: initial 0
- Smad7mRNA [cyt]: initial 0.030253
- Smad7mRNA1 [nuc]: initial 0.196833
- S7 [cyt]: initial 3.22452
- pS2_n [nuc]: initial 0
- pS2_pS2_S4_n [nuc]: initial 0
- pS2_pS2_pS2_n [nuc]: initial 0
- S2_n [nuc]: initial 88.9885
- S4_n [nuc]: initial 44.5969

Reactions
1. reaction1: TGFb [cyt] => (nothing)
   modifier: TGFb_R2_surface [cyt] (raises the rate)
   rate = cyt * Function_for_reaction1_0(TGFb, TGFb_R2_surface, k_medium, kf_R2_activation)
2. reaction2: TGFb_R2_surface [cyt] => (nothing)
   modifier: TGFb [cyt] (raises the rate)
   rate = cyt * Function_for_reaction2_0(TGFb, TGFb_R2_surface, kf_R2_activation)
3. reaction3: (nothing) => Active_R2 [cyt]
   modifiers: TGFb [cyt] (raises the rate), TGFb_R2_surface [cyt] (raises the rate)
   rate = cyt * Function_for_reaction3_0(TGFb, TGFb_R2_surface, kf_R2_activation)
4. reaction4: Active_R2 [cyt] => (nothing)
   rate = cyt * Function_for_reaction4_0(Active_R2, index_kb_R2, kf_R2_activation)
5. reaction5: (nothing) => TGFb_R2_surface [cyt]
   modifier: Active_R2 [cyt] (raises the rate)
   rate = cyt * Function_for_reaction5_0(Active_R2, index_kb_R2, kf_R2_activation)
6. reaction6: (nothing) => TGFb [cyt]
   modifier: Active_R2 [cyt] (raises the rate)
   rate = cyt * Function_for_reaction6_0(Active_R2, index_kb_R2, k_medium, kf_R2_activation)
7. reaction7: TGFb_R1_surface [cyt] + Active_R2 [cyt] => Active_Rec [cyt]
   rate = cyt * kf_R1_activation * TGFb_R1_surface * Active_R2
8. reaction8: Active_Rec [cyt] => TGFb_R1_surface [cyt] + Active_R2 [cyt]
   rate = cyt * Function_for_reaction8_0(Active_Rec, index_kb_R1, kf_R1_activation)
9. reaction9: Active_Rec_endo [cyt] => TGFb_R1_endo [cyt] + TGFb_In [cyt]
   rate = cyt * kdeg_R2 * Active_Rec_endo
10. reaction10: Active_Rec_endo [cyt] => TGFb_R2_endo [cyt] + TGFb_In [cyt]
   rate = cyt * kdeg_R1 * Active_Rec_endo
11. reaction11: Active_Rec_endo [cyt] => TGFb_R1_endo [cyt] + TGFb_R2_endo [cyt]
   rate = cyt * kin_deg_Ligand * Active_Rec_endo
12. reaction12: TGFb_R1_endo [cyt] => (nothing)
   rate = cyt * kdeg_R1 * TGFb_R1_endo
13. reaction13: TGFb_R2_endo [cyt] => (nothing)
   rate = cyt * kdeg_R2 * TGFb_R2_endo
14. reaction14: Active_Rec [cyt] + S7 [cyt] => Inactive_Rec [cyt]
   rate = cyt * kf_Seq_S7_Rec * Active_Rec * S7
15. reaction15: Inactive_Rec [cyt] => Active_Rec [cyt] + S7 [cyt]
   rate = cyt * Function_for_reaction15_0(Inactive_Rec, index_seq_kb, kf_Seq_S7_Rec)
16. reaction16: Inactive_Rec [cyt] => TGFb_R1_endo [cyt] + TGFb_R2_endo [cyt] + S7 [cyt]
   rate = cyt * Function_for_reaction16_0(Inactive_Rec, index_induced_ligand_deg, kin_deg_Ligand)
17. reaction17: Inactive_Rec [cyt] => TGFb_R1_endo [cyt] + TGFb_In [cyt] + S7 [cyt]
   rate = cyt * Function_for_reaction17_0(Inactive_Rec, index_induced_R2_deg, kdeg_R2)
18. reaction18: TGFb_R1_surface [cyt] => TGFb_R1_endo [cyt]
   rate = cyt * k_in_R1_C5 * TGFb_R1_surface
19. reaction19: TGFb_R2_surface [cyt] => TGFb_R2_endo [cyt]
   rate = cyt * k_in_R2_C5 * TGFb_R2_surface
20. reaction20: TGFb_R1_endo [cyt] => TGFb_R1_surface [cyt]
   rate = cyt * Function_for_reaction20(TGFb_R1_endo, index_k_out_1_relative_speed_C5, k_in_R1_C5)
21. reaction21: TGFb_R2_endo [cyt] => TGFb_R2_surface [cyt]
   rate = cyt * Function_for_reaction21(TGFb_R2_endo, index_k_out_2_relative_speed_C5, k_in_R2_C5)
22. reaction22: Active_Rec [cyt] => Active_Rec_endo [cyt]
   rate = cyt * Function_for_reaction22(Active_Rec, index_active_Rec_internalize_C5, k_in_R1_C5)
23. reaction23: Active_Rec_endo [cyt] => TGFb_R1_endo [cyt] + TGFb_R2_endo [cyt] + TGFb_In [cyt]
   rate = cyt * k_disso_Active_Rec * Active_Rec_endo
24. reaction24: TGFb_In [cyt] => (nothing)
   rate = cyt * kin_deg_Ligand * TGFb_In
25. reaction25: TGFb [cyt] => (nothing)
   rate = cyt * kout_deg_Ligand_100pM * TGFb
26. reaction26: S2_c [cyt] => pS2_c [cyt]
   modifier: Active_Rec_endo [cyt] (raises the rate)
   rate = cyt * Function_for_reaction26_0(Active_Rec_endo, S2_c, k_phosphorylation)
27. reaction27: 2 pS2_c [cyt] + S4_c [cyt] => pS2_pS2_S4_c [cyt]
   rate = cyt * kf_trimmer * pS2_c^2 * S4_c
28. reaction28: pS2_pS2_S4_c [cyt] => 2 pS2_c [cyt] + S4_c [cyt]
   rate = cyt * kb_trimmer * pS2_pS2_S4_c
29. reaction29: 2 pS2_n [nuc] + S4_n [nuc] => pS2_pS2_S4_n [nuc]
   rate = nuc * kf_trimmer * pS2_n^2 * S4_n
30. reaction30: pS2_pS2_S4_n [nuc] => 2 pS2_n [nuc] + S4_n [nuc]
   rate = nuc * kb_trimmer * pS2_pS2_S4_n
31. reaction31: 3 pS2_c [cyt] => pS2_pS2_pS2_c [cyt]
   rate = cyt * Function_for_reaction31_2(index_kf_homotrimer, kf_trimmer, pS2_c)
32. reaction32: pS2_pS2_pS2_c [cyt] => 3 pS2_c [cyt]
   rate = cyt * Function_for_reaction32_3(index_kb_homotrimer, kb_trimmer, pS2_pS2_pS2_c)
33. reaction33: 3 pS2_n [nuc] => pS2_pS2_pS2_n [nuc]
   rate = nuc * Function_for_reaction33_2(index_kf_homotrimer, kf_trimmer, pS2_n)
34. reaction34: pS2_pS2_pS2_n [nuc] => 3 pS2_n [nuc]
   rate = nuc * Function_for_reaction34_2(index_kb_homotrimer, kb_trimmer, pS2_pS2_pS2_n)
35. reaction35: S2_c [cyt] => S2_n [nuc]
   rate = Function_for_reaction35(S2_c, S2_import_to_nuc_C5, cyt)
36. reaction36: S2_n [nuc] => S2_c [cyt]
   rate = Function_for_reaction36(S2_export_from_nuc_C5, S2_n, nuc)
37. reaction37: S4_c [cyt] => S4_n [nuc]
   rate = Function_for_reaction37(S4_c, S4_import_to_nuc_C5, cyt)
38. reaction38: S4_n [nuc] => S4_c [cyt]
   rate = Function_for_reaction38(S4_export_from_nuc_C5, S4_n, nuc)
39. reaction39: pS2_c [cyt] => pS2_n [nuc]
   rate = Function_for_reaction39(S2_import_to_nuc_C5, cyt, pS2_c)
40. reaction40: pS2_n [nuc] => pS2_c [cyt]
   rate = Function_for_reaction40(S2_export_from_nuc_C5, nuc, pS2_n)
41. reaction41: pS2_pS2_S4_c [cyt] => pS2_pS2_S4_n [nuc]
   rate = Function_for_reaction41_2(Trimer_import_to_nuc, cyt, pS2_pS2_S4_c)
42. reaction42: pS2_pS2_pS2_c [cyt] => pS2_pS2_pS2_n [nuc]
   rate = Function_for_reaction42_0(Trimer_import_to_nuc, cyt, pS2_pS2_pS2_c)
43. reaction43: pS2_n [nuc] => S2_n [nuc]
   rate = nuc * k_Dephos_C5 * pS2_n
44. reaction44: pS2_pS2_S4_n [nuc] => pS2_n [nuc] + S2_n [nuc] + S4_n [nuc]
   rate = nuc * Function_for_reaction44(index_trimer_dephos, k_Dephos_C5, pS2_pS2_S4_n)
45. reaction45: (nothing) => S2_c [cyt]
   rate = cyt * Function_for_reaction45(S2_export_from_nuc_C5, S2_import_to_nuc_C5, S2_total_C5, kdeg_S2)
46. reaction46: (nothing) => S4_c [cyt]
   rate = cyt * Function_for_reaction46(S4_export_from_nuc_C5, S4_import_to_nuc_C5, S4_total_C5, kdeg_S4)
47. reaction47: (nothing) => TGFb_R1_surface [cyt]
   rate = cyt * Function_for_reaction47(R1_total_C5, index_k_out_1_relative_speed_C5, k_in_R1_C5, kdeg_R1)
48. reaction48: (nothing) => TGFb_R2_surface [cyt]
   rate = cyt * Function_for_reaction48(R2_total_C5, index_k_out_2_relative_speed_C5, k_in_R2_C5, kdeg_R2)
49. reaction51: (nothing) => Smad7mRNA1 [nuc]
   modifier: pS2_pS2_S4_n [nuc] (raises the rate)
   rate = nuc * Function_for_reaction51(K_mran, S7KD, hill_fact1, k_induced_S7_production_C5, mRNA_prod_C5, pS2_pS2_S4_n)
50. reaction52: Smad7mRNA1 [nuc] => Smad7mRNA [cyt]
   rate = Function_for_reaction52_3(Smad7mRNA1, export_cytoplasm, nuc)
51. reaction53: (nothing) => S7 [cyt]
   modifier: Smad7mRNA [cyt] (raises the rate)
   rate = cyt * Function_for_reaction53(Smad7mRNA, k_S7_protein_C5)
52. reaction54: S2_c [cyt] => (nothing)
   rate = cyt * kdeg_S2 * S2_c
53. reaction55: S2_n [nuc] => (nothing)
   rate = nuc * kdeg_S2 * S2_n
54. reaction56: pS2_n [nuc] => (nothing)
   rate = nuc * kdeg_S2 * pS2_n
55. reaction57: pS2_c [cyt] => (nothing)
   rate = cyt * kdeg_S2 * pS2_c
56. reaction58: S4_c [cyt] => (nothing)
   rate = cyt * kdeg_S4 * S4_c
57. reaction59: S4_n [nuc] => (nothing)
   rate = nuc * kdeg_S4 * S4_n
58. reaction60: pS2_pS2_S4_c [cyt] => pS2_c [cyt] + S4_c [cyt]
   rate = cyt * kdeg_S2 * pS2_pS2_S4_c
59. reaction61: pS2_pS2_S4_c [cyt] => 2 pS2_c [cyt]
   rate = cyt * kdeg_S4 * pS2_pS2_S4_c
60. reaction62: pS2_pS2_pS2_c [cyt] => 2 pS2_c [cyt]
   rate = cyt * kdeg_S2 * pS2_pS2_pS2_c
61. reaction63: pS2_pS2_S4_n [nuc] => pS2_n [nuc] + S4_n [nuc]
   rate = nuc * kdeg_S2 * pS2_pS2_S4_n
62. reaction64: pS2_pS2_S4_n [nuc] => 2 pS2_n [nuc]
   rate = nuc * kdeg_S4 * pS2_pS2_S4_n
63. reaction65: pS2_pS2_pS2_n [nuc] => 2 pS2_n [nuc]
   rate = nuc * kdeg_S2 * pS2_pS2_pS2_n
64. reaction66: Smad7mRNA1 [nuc] => (nothing)
   rate = nuc * kmRNA1deg_S7 * Smad7mRNA1
65. reaction67: Smad7mRNA [cyt] => (nothing)
   rate = cyt * kmRNAdeg_S7 * Smad7mRNA
66. reaction68: S7 [cyt] => (nothing)
   rate = cyt * kdeg_S7 * S7

Rules and equations
- NUC_CYT_SMAD2 = (2 * pS2_pS2_S4_n + pS2_n + S2_n + 3 * pS2_pS2_pS2_n) / (2 * pS2_pS2_S4_c + pS2_c + S2_c + 3 * pS2_pS2_pS2_c)

Functions
- Function_for_reaction1_0(TGFb, TGFb_R2_surface, k_medium, kf_R2_activation) = TGFb * TGFb_R2_surface * kf_R2_activation / k_medium
- Function_for_reaction2_0(TGFb, TGFb_R2_surface, kf_R2_activation) = TGFb * TGFb_R2_surface * kf_R2_activation
- Function_for_reaction17_0(Inactive_Rec, index_induced_R2_deg, kdeg_R2) = Inactive_Rec * index_induced_R2_deg * kdeg_R2
- Function_for_reaction6_0(Active_R2, index_kb_R2, k_medium, kf_R2_activation) = Active_R2 * index_kb_R2 * kf_R2_activation / k_medium
- Function_for_reaction3_0(TGFb, TGFb_R2_surface, kf_R2_activation) = TGFb * TGFb_R2_surface * kf_R2_activation
- Function_for_reaction16_0(Inactive_Rec, index_induced_ligand_deg, kin_deg_Ligand) = Inactive_Rec * index_induced_ligand_deg * kin_deg_Ligand
- Function_for_reaction15_0(Inactive_Rec, index_seq_kb, kf_Seq_S7_Rec) = Inactive_Rec * index_seq_kb * kf_Seq_S7_Rec
- Function_for_reaction8_0(Active_Rec, index_kb_R1, kf_R1_activation) = Active_Rec * index_kb_R1 * kf_R1_activation
- Function_for_reaction4_0(Active_R2, index_kb_R2, kf_R2_activation) = Active_R2 * index_kb_R2 * kf_R2_activation
- Function_for_reaction5_0(Active_R2, index_kb_R2, kf_R2_activation) = Active_R2 * index_kb_R2 * kf_R2_activation
- Function_for_reaction31_2(index_kf_homotrimer, kf_trimmer, pS2_c) = index_kf_homotrimer * kf_trimmer * pS2_c^3
- Function_for_reaction26_0(Active_Rec_endo, S2_c, k_phosphorylation) = Active_Rec_endo * S2_c * k_phosphorylation
- Function_for_reaction20(TGFb_R1_endo, index_k_out_1_relative_speed_C5, k_in_R1_C5) = TGFb_R1_endo * index_k_out_1_relative_speed_C5 * k_in_R1_C5
- Function_for_reaction39(S2_import_to_nuc_C5, cyt, pS2_c) = cyt * S2_import_to_nuc_C5 * pS2_c
- Function_for_reaction52_3(Smad7mRNA1, export_cytoplasm, nuc) = nuc * Smad7mRNA1 * export_cytoplasm
- Function_for_reaction32_3(index_kb_homotrimer, kb_trimmer, pS2_pS2_pS2_c) = index_kb_homotrimer * kb_trimmer * pS2_pS2_pS2_c
- Function_for_reaction34_2(index_kb_homotrimer, kb_trimmer, pS2_pS2_pS2_n) = index_kb_homotrimer * kb_trimmer * pS2_pS2_pS2_n
- Function_for_reaction37(S4_c, S4_import_to_nuc_C5, cyt) = cyt * S4_c * S4_import_to_nuc_C5
- Function_for_reaction48(R2_total_C5, index_k_out_2_relative_speed_C5, k_in_R2_C5, kdeg_R2) = R2_total_C5 * k_in_R2_C5 * kdeg_R2^2 / (k_in_R2_C5 * kdeg_R2 + kdeg_R2^2 + index_k_out_2_relative_speed_C5 * k_in_R2_C5 * kdeg_R2)
- Function_for_reaction38(S4_export_from_nuc_C5, S4_n, nuc) = nuc * S4_n * S4_export_from_nuc_C5
- Function_for_reaction44(index_trimer_dephos, k_Dephos_C5, pS2_pS2_S4_n) = index_trimer_dephos * k_Dephos_C5 * pS2_pS2_S4_n
- Function_for_reaction46(S4_export_from_nuc_C5, S4_import_to_nuc_C5, S4_total_C5, kdeg_S4) = S4_total_C5 * (S4_import_to_nuc_C5 * kdeg_S4 + S4_export_from_nuc_C5 * kdeg_S4 + kdeg_S4^2) / (2 * S4_import_to_nuc_C5 + S4_export_from_nuc_C5 + kdeg_S4)
- Function_for_reaction22(Active_Rec, index_active_Rec_internalize_C5, k_in_R1_C5) = Active_Rec * index_active_Rec_internalize_C5 * k_in_R1_C5
- Function_for_reaction47(R1_total_C5, index_k_out_1_relative_speed_C5, k_in_R1_C5, kdeg_R1) = R1_total_C5 * k_in_R1_C5 * kdeg_R1^2 / (k_in_R1_C5 * kdeg_R1 + kdeg_R1^2 + index_k_out_1_relative_speed_C5 * k_in_R1_C5 * kdeg_R1)
- Function_for_reaction36(S2_export_from_nuc_C5, S2_n, nuc) = nuc * S2_n * S2_export_from_nuc_C5
- Function_for_reaction45(S2_export_from_nuc_C5, S2_import_to_nuc_C5, S2_total_C5, kdeg_S2) = S2_total_C5 * (S2_import_to_nuc_C5 * kdeg_S2 + S2_export_from_nuc_C5 * kdeg_S2 + kdeg_S2^2) / (2 * S2_import_to_nuc_C5 + S2_export_from_nuc_C5 + kdeg_S2)
- Function_for_reaction21(TGFb_R2_endo, index_k_out_2_relative_speed_C5, k_in_R2_C5) = TGFb_R2_endo * index_k_out_2_relative_speed_C5 * k_in_R2_C5
- Function_for_reaction35(S2_c, S2_import_to_nuc_C5, cyt) = cyt * S2_c * S2_import_to_nuc_C5
- Function_for_reaction51(K_mran, S7KD, hill_fact1, k_induced_S7_production_C5, mRNA_prod_C5, pS2_pS2_S4_n) = S7KD * (mRNA_prod_C5 + k_induced_S7_production_C5 * pS2_pS2_S4_n^hill_fact1 / (K_mran^hill_fact1 + pS2_pS2_S4_n^hill_fact1))
- Function_for_reaction40(S2_export_from_nuc_C5, nuc, pS2_n) = nuc * S2_export_from_nuc_C5 * pS2_n
- Function_for_reaction53(Smad7mRNA, k_S7_protein_C5) = Smad7mRNA * k_S7_protein_C5
- Function_for_reaction42_0(Trimer_import_to_nuc, cyt, pS2_pS2_pS2_c) = cyt * Trimer_import_to_nuc * pS2_pS2_pS2_c
- Function_for_reaction33_2(index_kf_homotrimer, kf_trimmer, pS2_n) = index_kf_homotrimer * kf_trimmer * pS2_n^3
- Function_for_reaction41_2(Trimer_import_to_nuc, cyt, pS2_pS2_S4_c) = cyt * Trimer_import_to_nuc * pS2_pS2_S4_c

Parameters
K_mran = 223.586; R1_total_C5 = 69.7459; R2_total_C5 = 54.3496; S2_export_from_nuc_C5 = 3.73634; S2_import_to_nuc_C5 = 0.4764; S2_total_C5 = 437.999; S4_export_from_nuc_C5 = 0.393125; S4_import_to_nuc_C5 = 0.032818; S4_total_C5 = 314.972; S7KD = 1; Trimer_import_to_nuc = 0.144035; export_cytoplasm = 0.0304373
hill_fact1 = 3.9863; index_active_Rec_internalize_C5 = 0.605233; index_induced_R2_deg = 1.00038; index_induced_ligand_deg = 2.72107; index_k_out_1_relative_speed_C5 = 1.13329; index_k_out_2_relative_speed_C5 = 0.289478; index_kb_R1 = 1.6129; index_kb_R2 = 8.70499; index_kb_homotrimer = 0.0163922; index_kf_homotrimer = 4.48579; index_seq_kb = 0.000865132; index_trimer_dephos = 2.61014
k_Dephos_C5 = 0.195327; k_S7_protein_C5 = 0.109145; k_disso_Active_Rec = 0.0010394; k_in_R1_C5 = 0.122823; k_in_R2_C5 = 0.690293; k_induced_S7_production_C5 = 2.49999; k_medium = 2e+06; k_phosphorylation = 0.070156; kb_trimmer = 1.60773; kdeg_R1 = 0.0586584; kdeg_R2 = 0.00100039; kdeg_S2 = 0.000514084
kdeg_S4 = 0.00480203; kdeg_S7 = 0.00102402; kf_R1_activation = 4.98549; kf_R2_activation = 4.95559; kf_Seq_S7_Rec = 0.882455; kf_trimmer = 4.81425; kin_deg_Ligand = 0.720182; kmRNA1deg_S7 = 0.00523181; kmRNAdeg_S7 = 0.0990158; kout_deg_Ligand_100pM = 0.000361896; mRNA_prod_C5 = 0.00702084

Initial assignments
- TGFb_R1_surface = R1_total_C5 * kdeg_R1 * (kdeg_R1 + index_k_out_1_relative_speed_C5 * k_in_R1_C5) / (k_in_R1_C5 * kdeg_R1 + kdeg_R1^2 + index_k_out_1_relative_speed_C5 * k_in_R1_C5 * kdeg_R1)
- TGFb_R2_surface = R2_total_C5 * kdeg_R2 * (kdeg_R2 + index_k_out_2_relative_speed_C5 * k_in_R2_C5) / (k_in_R2_C5 * kdeg_R2 + kdeg_R2^2 + index_k_out_2_relative_speed_C5 * k_in_R2_C5 * kdeg_R2)
- TGFb_R1_endo = R1_total_C5 * k_in_R1_C5 * kdeg_R1 / (k_in_R1_C5 * kdeg_R1 + kdeg_R1^2 + index_k_out_1_relative_speed_C5 * k_in_R1_C5 * kdeg_R1)
- TGFb_R2_endo = R2_total_C5 * k_in_R2_C5 * kdeg_R2 / (k_in_R2_C5 * kdeg_R2 + kdeg_R2^2 + index_k_out_2_relative_speed_C5 * k_in_R2_C5 * kdeg_R2)
- S2_c = S2_total_C5 * (S2_export_from_nuc_C5 + kdeg_S2) / (2 * S2_import_to_nuc_C5 + S2_export_from_nuc_C5 + kdeg_S2)
- S4_c = S4_total_C5 * (S4_export_from_nuc_C5 + kdeg_S4) / (2 * S4_import_to_nuc_C5 + S4_export_from_nuc_C5 + kdeg_S4)
- Smad7mRNA = export_cytoplasm * mRNA_prod_C5 / (2 * kmRNAdeg_S7 * (export_cytoplasm + kmRNA1deg_S7))
- Smad7mRNA1 = mRNA_prod_C5 / (export_cytoplasm + kmRNA1deg_S7)
- S7 = export_cytoplasm * k_S7_protein_C5 * mRNA_prod_C5 / (2 * kdeg_S7 * kmRNAdeg_S7 * (export_cytoplasm + kmRNA1deg_S7))
- S2_n = 2 * S2_total_C5 * S2_import_to_nuc_C5 / (2 * S2_import_to_nuc_C5 + S2_export_from_nuc_C5 + kdeg_S2)
- S4_n = 2 * S4_total_C5 * S4_import_to_nuc_C5 / (2 * S4_import_to_nuc_C5 + S4_export_from_nuc_C5 + kdeg_S4)

This is Strasen2018 – TGFβ SMAD Signalling Class 5 (BioModels BIOMD0000001002, file Figure_5A_class5.xml).